Reaction: 3-phosphonopyruvate carboxy-lyase
KEGG reaction R04053

Equation
3-Phosphonopyruvate <=> Phosphonoacetaldehyde + CO2

Compounds
CO2 (C00011, CO2)
3-Phosphonopyruvate (C02798, C3H5O6P)
Phosphonoacetaldehyde (C03167, C2H5O4P)

Substrate-product pairs
3-Phosphonopyruvate / Phosphonoacetaldehyde (RC00506)

Pathways
Phosphonate and phosphinate metabolism (map00440)
Biosynthesis of various antibiotics (map00998)
Metabolic pathways (map01100)
Biosynthesis of secondary metabolites (map01110)
Microbial metabolism in diverse environments (map01120)

Modules
Fosfomycin biosynthesis, phosphoenolpyruvate => fosfomycin (M00903)

Enzymes
phosphonopyruvate decarboxylase (EC 4.1.1.82)

Orthologs
phosphonopyruvate decarboxylase (K09459)

Cross-references
RHEA: 20771
